bioallethrin
Homo sapiens, Comparative Toxicogenomics Database, MeSH C018465

Bioallethrin results in increased expression of protein:
- BAX, HMOX1, NFE2L2, NQO1 (PMID 35511042)

Bioallethrin results in decreased activity of protein:
- ACE, CAT, GSR (PMID 32097678)

Bioallethrin results in increased cleavage of protein:
- CASP3, CASP9 (PMID 35511042)

Bioallethrin results in increased activity of protein:
- GLO1 (PMID 32097678)
- NR1I2 (PMID 19249324)

Bioallethrin affects the expression of protein:
- IFNG, IL4 (PMID 9860237)

Bioallethrin results in increased expression of mRNA:
- CYP3A4 (PMID 19249324)

Bioallethrin results in decreased expression of mRNA:
- IFNG (PMID 12755381)

Interactions in context:
- Vitamin E inhibits the reaction [bioallethrin results in increased expression of BAX protein] (PMID 35511042)
- Vitamin E inhibits the reaction [bioallethrin results in increased cleavage of CASP3 protein] (PMID 35511042)
- Vitamin E inhibits the reaction [bioallethrin results in increased cleavage of CASP9 protein] (PMID 35511042)
- CES1 protein results in increased metabolism of bioallethrin (PMID 19249324)
- CYP3A4 protein results in increased metabolism of bioallethrin (PMID 19249324)
- [Vitamin E co-treated with bioallethrin] results in increased expression of HMOX1 protein (PMID 35511042)
- [bioallethrin co-treated with Piperonyl Butoxide] results in increased expression of IFNG protein (PMID 10414782)
- [bioallethrin co-treated with Piperonyl Butoxide] results in increased expression of IL4 protein (PMID 10414782)
- Vitamin E inhibits the reaction [bioallethrin results in increased expression of NFE2L2 protein] (PMID 35511042)
- [Vitamin E co-treated with bioallethrin] results in increased expression of NQO1 protein (PMID 35511042)

Effects on cell and tissue processes:
- bioallethrin results in increased AMP deaminase activity, in Erythrocytes (PMID 32097678)
- bioallethrin results in decreased ATP hydrolysis activity, in Erythrocytes (PMID 32097678)
- bioallethrin results in decreased cell-substrate adhesion, in Brain, Cell Line, Tumor (PMID 35511042)
- Vitamin E inhibits the reaction [bioallethrin results in decreased cell-substrate adhesion], in Brain, Cell Line, Tumor (PMID 35511042)
- bioallethrin results in decreased cellular metabolic process, in Brain, Cell Line, Tumor (PMID 35511042)
- Vitamin E inhibits the reaction [bioallethrin results in decreased cellular metabolic process], in Brain, Cell Line, Tumor (PMID 35511042)
- bioallethrin results in increased cellular response to DNA damage stimulus, in Spleen, Lymphocytes, Cell Line (PMID 19591892)
- bioallethrin results in increased cytolysis, in Erythrocytes (PMID 32097678)
- bioallethrin results in increased erythrocyte aggregation, in Erythrocytes (PMID 32097678)
- bioallethrin affects glutathione metabolic process, in Erythrocytes (PMID 32097678)
- bioallethrin affects glutathione metabolic process, in Brain, Cell Line, Tumor, Intracellular Space (PMID 35511042)
- [bioallethrin affects glutathione metabolic process] which results in decreased abundance of Glutathione, in Erythrocytes (PMID 32097678)
- [bioallethrin affects glutathione metabolic process] which results in decreased abundance of Glutathione, in Brain, Cell Line, Tumor, Intracellular Space (PMID 35511042)
- [bioallethrin affects glutathione metabolic process] which results in increased abundance of Glutathione Disulfide, in Erythrocytes (PMID 32097678)
- Vitamin E inhibits the reaction [[bioallethrin affects glutathione metabolic process] which results in decreased abundance of Glutathione], in Brain, Cell Line, Tumor, Intracellular Space (PMID 35511042)
- bioallethrin results in decreased glutathione peroxidase activity, in Erythrocytes (PMID 32097678)
- bioallethrin results in increased glutathione transferase activity, in Erythrocytes (PMID 32097678)
- bioallethrin affects heme metabolic process, in Erythrocytes (PMID 32097678)
- [bioallethrin affects heme metabolic process] which affects the abundance of Iron, in Erythrocytes (PMID 32097678)
- bioallethrin affects hemoglobin metabolic process, in Erythrocytes (PMID 32097678)
- bioallethrin affects hydrogen peroxide biosynthetic process, in Erythrocytes (PMID 32097678)
- [bioallethrin affects hydrogen peroxide biosynthetic process] which results in increased abundance of Hydrogen Peroxide, in Erythrocytes (PMID 32097678)
- bioallethrin affects lipid catabolic process, in Erythrocytes (PMID 32097678)
- [bioallethrin affects lipid catabolic process] which results in increased abundance of Malondialdehyde, in Erythrocytes (PMID 32097678)
- bioallethrin results in decreased monodehydroascorbate reductase (NADH) activity, in Erythrocytes (PMID 32097678)
- bioallethrin results in increased protein oxidation, in Erythrocytes (PMID 32097678)
- bioallethrin affects reactive nitrogen species metabolic process, in Erythrocytes (PMID 32097678)
- [bioallethrin affects reactive nitrogen species metabolic process] which results in increased abundance of Nitric Oxide, in Erythrocytes (PMID 32097678)
- [bioallethrin affects reactive nitrogen species metabolic process] which results in increased abundance of Peroxynitrous Acid, in Erythrocytes (PMID 32097678)
- bioallethrin affects reactive oxygen species biosynthetic process, in Erythrocytes (PMID 32097678)
- [bioallethrin affects reactive oxygen species biosynthetic process] which results in increased abundance of Reactive Oxygen Species, in Erythrocytes (PMID 32097678)
- [bioallethrin affects reactive oxygen species biosynthetic process] which results in increased abundance of Superoxides, in Erythrocytes (PMID 32097678)
- bioallethrin affects reactive oxygen species metabolic process, in Brain, Cell Line, Tumor, Intracellular Space (PMID 35511042)
- [bioallethrin affects reactive oxygen species metabolic process] which results in increased abundance of Reactive Oxygen Species, in Brain, Cell Line, Tumor, Intracellular Space (PMID 35511042)
- Vitamin E inhibits the reaction [[bioallethrin affects reactive oxygen species metabolic process] which results in increased abundance of Reactive Oxygen Species], in Brain, Cell Line, Tumor, Intracellular Space (PMID 35511042)
- bioallethrin results in increased superoxide anion generation, in Erythrocytes (PMID 32097678)
- bioallethrin results in increased superoxide dismutase activity, in Erythrocytes (PMID 32097678)
- bioallethrin results in decreased thioredoxin-disulfide reductase activity, in Erythrocytes (PMID 32097678)
